1,2-dihydrostilbene
Homo sapiens, Comparative Toxicogenomics Database, MeSH C038546

1,2-dihydrostilbene results in increased activity of protein:
- NR1I3 (PMID 28927721)
